Complex: Shieldin complex
Organism: Homo sapiens
Source: CORUM
Cell line: HEK293T cells
Purification: coimmunoprecipitation
Reference: PMID 30022168
The authors propose a model in which the shieldin complex is the ultimate mediator of 53BP1-dependent DNA repair by binding ssDNA and occluding access to resection nucleases.
Functions: double-strand break repair

Subunits (4):
- SHLD1 (shieldin complex subunit 1): Shieldin complex subunit 1
- SHLD3 (shieldin complex subunit 3): Shieldin complex subunit 3
- MAD2L2 (mitotic arrest deficient 2 like 2): Mitotic spindle assembly checkpoint protein MAD2B
- SHLD2 (shieldin complex subunit 2): Shieldin complex subunit 2
